MLKL (Homo sapiens): relations recorded in Comparative Toxicogenomics Database
Pathway Commons computed the links between genes from records about chemicals. Many just mean that two genes share a chemical or a treatment in the cited papers.

MLKL has its expression controlled by INS [PMID 28628672]; NOG [PMID 27188386]; TNF [PMID 29496522].
MLKL has its state changed by CXCL8 [PMID 25435355, 28238931]; HSPA1A [PMID 25435355, 31730894]; PGAM5 [PMID 36273635]; TNF [PMID 34523043].
MLKL is affected by 17beta-estradiol [PMID 31614463]; 2,2',4,4'-Tetrabromodiphenyl ether [PMID 37357614]; 3-isobutyl-1-methyl-7H-xanthine [PMID 28628672]; 5-aza-2'-deoxycytidine [PMID 23300844]; Arsenic Trioxide [PMID 36509116]; N-acetyl-L-cysteine [PMID 30378427]; O-methyleugenol [PMID 32234424]; Rosiglitazone [PMID 25572481]; SM-164 [PMID 34523043]; aflatoxin B1 [PMID 22100608]; all-trans-retinoic acid [PMID 33167477]; apocynin [PMID 30378427]; atazanavir sulfate [PMID 32152650, 33819548]; azathioprine [PMID 22623647]; benzo[a]pyrene [PMID 19770486, 22228805, 23735875, 25435355, 27901495, 32234424]; birabresib [PMID 35486664]; bisphenol A [PMID 28628672]; bisphenol F [PMID 28628672]; butan-1-ol [PMID 29432896]; cadmium atom [PMID 37357614]; cadmium dichloride [PMID 35844137]; captopril [PMID 35844137]; chenodeoxycholic acid [PMID 32152650, 33819548]; cisplatin [PMID 23300844]; copper(II) sulfate [PMID 19549813].
MLKL is affected by coumestrol [PMID 19167446]; cyclosporin A [PMID 20106945, 27989131, 32152650, 33819548, 34681664]; deoxycholic acid [PMID 32152650, 33819548]; dexamethasone [PMID 28628672]; dorsomorphin [PMID 27188386]; entinostat [PMID 26272509, 27188386]; ethanol [PMID 34474091]; ethyl methanesulfonate [PMID 23649840]; genistein [PMID 18847459]; glycochenodeoxycholic acid [PMID 32152650, 33819548]; glycocholic acid [PMID 32152650, 33819548]; glycodeoxycholic acid [PMID 32152650, 33819548]; indometacin [PMID 28628672]; isobutanol [PMID 29432896]; methyl methanesulfonate [PMID 23649840]; nefazodone [PMID 32152650]; nickel atom [PMID 24768652, 25583101]; obeticholic acid [PMID 27939613]; oleic acid [PMID 36273635]; paracetamol [PMID 21420995, 29067470, 33387578, 33819548]; paraquat [PMID 34681664]; phenylephrine [PMID 31605733]; potassium chromate [PMID 22714537]; pterostilbene [PMID 34474091]; silicon dioxide [PMID 25895662].
MLKL is affected by sodium arsenite [PMID 29301061]; tartrazine [PMID 33819548]; tetrachloro-1,4-benzoquinone [PMID 30378427]; trichostatin A [PMID 28542535]; triclosan [PMID 34681664]; urethane [PMID 28818685]; valproic acid [PMID 24935251, 26272509, 27188386, 28001369, 29154799, 35594946].